Type: protein
Organism: Homo sapiens

Targets:
1. [this protein] up-regulates the activity of AR by binding. PMID 24239470
2. [this protein] up-regulates the activity of NR3C1 by binding. PMID 29170386
3. [this protein] up-regulates PPARG by binding. PMID 18584035
4. [this protein] up-regulates RARA by binding. PMID 12503607
5. [this protein] up-regulates RXRA by binding. PMID 11851396

Regulator: NCOA2
Identifier: Q15596
Protein name: Nuclear receptor coactivator 2